A KEGG ortholog group

## Reactions catalysed
- ATP + Deoxycytidine <=> ADP + dCMP (R01666)
- ATP + Deoxyguanosine <=> ADP + dGMP (R01967)
- ATP + Deoxyadenosine <=> ADP + dAMP (R02089)

## Pathways
- Purine metabolism (map00230)
- Pyrimidine metabolism (map00240)
- Metabolic pathways (map01100)
- Nucleotide metabolism (map01232)

## Functional classification
- Enzymes > 2. Transferases > 2.7  Transferring phosphorus-containing groups > 2.7.1  Phosphotransferases with an alcohol group as acceptor > 2.7.1.74  deoxycytidine kinase
- Enzymes > 2. Transferases > 2.7  Transferring phosphorus-containing groups > 2.7.1  Phosphotransferases with an alcohol group as acceptor > 2.7.1.76  2'-deoxyadenosine kinase
- Enzymes > 2. Transferases > 2.7  Transferring phosphorus-containing groups > 2.7.1  Phosphotransferases with an alcohol group as acceptor > 2.7.1.113  deoxyguanosine kinase

The ortholog described above: deoxycitidine/deoxyadenosine/deoxyguanosine kinase
KEGG ortholog K00893
Symbol: DCK
EC: 2.7.1.74, 2.7.1.76, 2.7.1.113

## Genes in model organisms
- Homo sapiens (human): DCK
- Mus musculus (house mouse): Dck
- Rattus norvegicus (rat): Dck
- Danio rerio (zebrafish): dck, zgc:110540

## Cross-references
- GO: 0004137 0004136 0004138

## References
- Chottiner EG et al. Cloning and expression of human deoxycytidine kinase cDNA. Proc Natl Acad Sci U S A 88:1531-5 (1991) PMID:1996353
